MS4A10 (Homo sapiens): relations recorded in Comparative Toxicogenomics Database

MS4A10 is affected by Resveratrol [PMID 23557933]; Rosiglitazone [PMID 25572481]; benzo[a]pyrene [PMID 32234424]; fenofibrate [PMID 25572481]; troglitazone [PMID 25572481].